A KEGG ortholog group

Functional classification
* KEGG Orthology (KO) > Brite Hierarchies > Protein families: genetic information processing > Transcription factors
* Transcription factors > Eukaryotic type > Zinc finger > Cys2His2 BTB-ZF factors

The ortholog described above: POZ-AT hook zinc finger protein 1
KEGG ortholog K24383
Symbol: PATZ1

Genes in model organisms
* Homo sapiens (human): PATZ1
* Mus musculus (house mouse): Patz1
* Rattus norvegicus (rat): Patz1
* Danio rerio (zebrafish): patz1

References
* Fedele M et al. A novel member of the BTB/POZ family, PATZ, associates with the RNF4 RING finger protein and acts as a transcriptional repressor. J Biol Chem 275:7894-901 (2000) PMID:10713105
